Kinetic measurements of one enzymatic reaction
Homo sapiens: 20alpha-hydroxysteroid dehydrogenase (EC 1.1.1.149).
  forward direction; recombinant; pH 7, 25 °C; kcat 0.04333 s^-1, kcat/Km(5alpha-Pregnane-3,20-dione) 4e+04 M^-1 s^-1, concentration(NADPH) 0.0001 M, Km(5alpha-Pregnane-3,20-dione) 1.1e-06 M
  reverse direction; recombinant; pH 7, 25 °C; concentration(NADP+) 0.00025 M, kcat/Km(20alpha-Hydroxy-5alpha-pregnan-3-one) 5.333e+04 M^-1 s^-1, Km(20alpha-Hydroxy-5alpha-pregnan-3-one) 2e-07 M, kcat 0.01067 s^-1
Homo sapiens: 20alpha-hydroxysteroid dehydrogenase (EC 1.1.1.149), AKR1C4 (P17516). Source: Selective and potent inhibitors of human 20alpha-hydroxysteroid dehydrogenase (AKR1C1) that metabolizes neurosteroids derived from progesterone (PMID 12604236).
  forward direction; recombinant; pH 7, 25 °C; Km(5alpha-Pregnane-3,20-dione) 6e-07 M, concentration(NADPH) 0.0001 M, kcat/Km(5alpha-Pregnane-3,20-dione) 3.333e+04 M^-1 s^-1, kcat 0.02 s^-1
Homo sapiens: 20alpha-hydroxysteroid dehydrogenase (EC 1.1.1.149), AKR1C3 (P42330). Source: Selective and potent inhibitors of human 20alpha-hydroxysteroid dehydrogenase (AKR1C1) that metabolizes neurosteroids derived from progesterone (PMID 12604236).
  forward direction; recombinant; pH 7, 25 °C; concentration(NADPH) 0.0001 M, concentration(5alpha-Pregnane-3,20-dione) 1e-05 M, kcat 0.001 s^-1
  reverse direction; recombinant; pH 7, 25 °C; concentration(20alpha-Hydroxy-5alpha-pregnan-3-one) 1e-05 M, kcat 0.0001667 s^-1, concentration(NADP+) 0.00025 M
Homo sapiens: 20alpha-hydroxysteroid dehydrogenase (EC 1.1.1.149), AKR1C2 (P52895). Source: Selective and potent inhibitors of human 20alpha-hydroxysteroid dehydrogenase (AKR1C1) that metabolizes neurosteroids derived from progesterone (PMID 12604236).
  forward direction; recombinant; pH 7, 25 °C; kcat/Km(5alpha-Pregnane-3,20-dione) 1.167e+04 M^-1 s^-1, Km(5alpha-Pregnane-3,20-dione) 6e-07 M, kcat 0.008 s^-1, concentration(NADPH) 0.0001 M
  reverse direction; recombinant; pH 7, 25 °C; concentration(20alpha-Hydroxy-5alpha-pregnan-3-one) 1e-05 M, concentration(NADP+) 0.00025 M, kcat 0.001 s^-1
Homo sapiens: 20alpha-hydroxysteroid dehydrogenase (EC 1.1.1.149), AKR1C1 (Q04828). Source: Selective and potent inhibitors of human 20alpha-hydroxysteroid dehydrogenase (AKR1C1) that metabolizes neurosteroids derived from progesterone (PMID 12604236).
  reverse direction; recombinant; pH 7, 25 °C; Km(20alpha-Hydroxy-5alpha-pregnan-3-one) 2.7e-06 M, kcat/Km(20alpha-Hydroxy-5alpha-pregnan-3-one) 5.667e+04 M^-1 s^-1, concentration(NADP+) 0.00025 M, kcat 0.1517 s^-1

Reaction: H+ + NADPH + 5alpha-Pregnane-3,20-dione <-> NADP+ + 20alpha-Hydroxy-5alpha-pregnan-3-one (SABIO-RK)